Regulon: IscR regulon
Organism: Vibrio splendidus LGP32
Source: RegPrecise 3
Regulator type: Transcription factor
Regulation mode: activator (repressor)
Size: 9 genes in 2 operons
Method: comparative genomics reconstruction; positions are relative to the first gene's start codon
Biological process: Iron-sulfur cluster biogenesis
Effector: Iron-sulfur cluster redox state
Regulator family: Rrf2
Regulator locus tag: VS_0606
Regulog: IscR - Vibrionales

Regulated operons:
Operon iscR-iscS-iscU-iscA-hscB-hscA-fdx-yfhJ
  Sites: ATACCTGACTAAAATAGTCAACTAA at -92 (score 6.7); ATACTTGACCAATTTAGTCGGGTAT at -67 (score 7.2)
  iscR (VS_0606): Iron-sulfur cluster regulator IscR
  iscS (VS_0607): Cysteine desulfurase (EC 2.8.1.7), IscS subfamily
  iscU (VS_0608): Iron-sulfur cluster assembly scaffold protein IscU
  iscA (VS_0609): Iron binding protein IscA for iron-sulfur cluster assembly
  hscB (VS_0610): Chaperone protein HscB
  hscA (VS_0611): Chaperone protein HscA
  fdx (VS_0612): ferredoxin, 2Fe-2S type, ISC system
  yfhJ (VS_0613): putative Fe-S cluster assembly protein
Operon erpA
  Site: ATACTTGAACGTTTCAGTCAGGTAT at -87 (score 6.8)
  erpA (VS_2501): ErpA, essential respiratory protein A / probable iron binding protein from the HesB_IscA_SufA family
